Subunit: PACSIN1
Organism: Homo sapiens

Complexes listed under this subunit:
PACSIN1 x2 [PDB; PDB:3hai, PDB:3q84, PDB:3hah, PDB:3qni]